RAD21
Type: protein
Organism: Homo sapiens
Identifier: O60216
Protein name: Double-strand-break repair protein rad21 homolog

Curated causal relations that act on it:
CC2D1A (Coiled-coil and C2 domain-containing protein 1A) up-regulates the activity of RAD21 by binding.
  Evidence (PMID 20171170; centrosome): Akt kinase-interacting protein 1 (Aki1)/Freud-1/CC2D1A is localized in the cytosol, nucleus, and centrosome. Aki1 plays distinct roles depending on its localization.   In the centrosome, it regulates spindle pole localization of the cohesin subunit Scc1, thereby mediating centriole cohesion during mitosis.

STAG2 (Cohesin subunit SA-2) stabilizes RAD21 by binding.
  Evidence (PMID 28430577; Homo sapiens): Cohesin is an evolutionarily conserved complex composed of four core proteins (SMC1A, SMC3, RAD21 and either STAG2 or STAG1) that form a ring-shaped structure able to encircle chromatin

PRSS21 (Testisin) up-regulates RAD21 by cleavage.
  Evidence (PMID 11875078; Homo sapiens): Rad21 is a component of the cohesin complex that holds sister chromatids together during mitosis and repairs double-strand dna breaks. Interestingly, rad21 is cleaved by a caspase-like esp1/separase at the onset of anaphase to trigger sister chromatid separation.

ESPL1 (Separin) destabilizes RAD21 by cleavage.
  Evidence (PMID 15737063; Homo sapiens): In order to segregate sister chromatids to opposite poles in anaphase, cohesin has to be removed from chromosomes. In budding yeast, the prevalent mode of cohesin removal is by proteolytic cleavage of the Scc1 subunit at the onset of anaphase by the endopeptidase separase

PLK1 (Serine/threonine-protein kinase PLK1) destabilizes RAD21 by dephosphorylation at Ser175 (REIMREGsAFEDDDM), Ser454 (EPSRLQEsVMEASRT).
  Evidence (PMID 15737063; Homo sapiens, HeLa cell): We suspected that the observed enhancement of Scc1's cleavability in the presence of Plk1 might be due to phosphorylation at two sites that are directly adjacent to the cleavage sites, Ser175 and Ser454, which we had found to be phosphorylated in mitosis in vivo (Table 1). We therefore mutated these two residues to alanine, thereby creating mutant Scc1-S175A/S454A (see Figure 1C), and tested the cleavability of this mutant in the absence or presence of Plk1 in vitro.  Scc1 phosphorylation is dispensable for cohesin dissociation from chromosomes in early mitosis but enhances the cleavability of Scc1 by separase.